Pathway figure: Host metabolism and cytokine induction
Paper: Interplay between Cellular Metabolism and Cytokine Responses during Viral Infection. Shu Zhang, et al. Viruses. 2018 Oct;10(10):521. PMC6213852, Figure 1
Automatic matches of the figure's words to Homo sapiens gene names (unchecked): MTOR, MYD88, CGAS, MFN2, TBK1, IRF3, HIF1A, MAVS

Caption: Schematic illustration of interplay between host metabolism and cytokine induction. Upon infection, pattern recognition receptors (such as Toll-like receptors (TLRs), retinoic-acid-inducible protein I (RIG-I)-like receptors (RLRs) and cytosolic sensors (cGAS)) sense pathogen-associated molecular pattern and dimerize with their cognate adaptor molecules to activate IKKαβ and TBK-1/IKKε. These kinases in turn activate IRF3 and NF-κB, thereby promoting cytokine production. Central metabolic pathways, including the glycolysis, tricarboxylic acid (TCA) cycle and lipid metabolism, are crucial for cell proliferation and viral replication. The immune-modulating effect of metabolism can stem from metabolites, metabolic enzymes and organelles. Conversely, the metabolism-programming activity of cytokine response can originate from immune signaling components or cytokine signaling thereof. Mitochondria serve as an excellent example that integrates diverse players at the interface of immune response and metabolism. Metabolites, such as succinate and citrate, directly or indirectly regulate NF-κB activation. Metabolic enzymes (e.g., mammalian target of rapamycin (mTOR) and adenosine 5′-monophosphate–activated protein kinase (AMPK)) play regulatory roles in both metabolism and immune responses. Metabolic organelles, such as mitochondria and lysosomes, deploy multiple strategies to interfere with pathogen replication and reprogram metabolic activity for intrinsic immune defense, via modulating mitochondrial fission and fusion (e.g., Mfn2) and activating the autophagy-lysosome degradative pathway. Blue arrows represent cellular metabolic processes and orange arrows indicate innate immune signaling pathways.
